A KEGG ortholog group

## Functional classification
KEGG Orthology (KO) > Brite Hierarchies > Protein families: genetic information processing > Transcription machinery
Transcription machinery > Prokaryotic type > Bacterial type > Other transcription-related factors > Transcription termination factor

This ortholog is Rho-binding antiterminator.
KEGG ortholog K19000
Symbol: rof

## Genes in model organisms
Escherichia coli K-12 MG1655: rof
Pseudomonas aeruginosa PAO1: PA0939

## Cross-references
COG: COG4568

## References
Pichoff S et al. An Escherichia coli gene (yaeO) suppresses temperature-sensitive mutations in essential genes by modulating Rho-dependent transcription termination. Mol Microbiol 29:859-69 (1998) PMID:9723924
